Organism: Homo sapiens

Complexes listed under this subunit:
- [this subunit] x2 [PDB; PDB:3kuz]

Subunit: PLXNC1